Organism: Homo sapiens

Regulation collected from pathway and interaction resources:
E2F4 (Transcription factor E2F4) regulates transcription of [this gene product] [HTRIdb; PMID 17531812]

Intercellular roles and location: ecm, ecm regulator, extracellular, secreted, secreted enzyme, secreted peptidase

Target: ADAMTSL5
Identifier: Q6ZMM2
Protein name: ADAMTS-like protein 5